Decrease of egg production and cummulative fecundity leads to Decline, Population trajectory
Key event relationship 1991, AOP-Wiki
Upstream event: Decrease of egg production and cummulative fecundity
Downstream event: Decline, Population trajectory

Part of:
- Luteinizing hormone receptor antagonism leading to reproductive dysfunction (AOP 309)